Ligand: BIX02189
Type: synthetic organic

Targets:
mitogen-activated protein kinase 7 [MAPK7] (inhibitor, inhibition; pIC50 7.2; human; PMID 18834865)
mitogen-activated protein kinase kinase 5 [MAP2K5] (inhibitor, inhibition, selective; pIC50 8.8; human; PMID 18834865)
transforming growth factor beta receptor 1 [TGFBR1] (inhibitor, inhibition; pIC50 6.2; human; PMID 18834865)